Type: protein
Organism: Homo sapiens

Curated causal relations that act on it:
- lanreotide (chemical) up-regulates the activity of [this protein] by chemical activation.
  Evidence (PMID 26416534; Homo sapiens): Lanreotide Autogel (known as lanreotide Depot in the USA) is a synthetic octapeptide analog of somatostatin with a longer half-life than the native molecule and with selectivity for somatostatin receptor (SSTR) 2 and, to a lesser extent, SSTR 5
- somatostatin (small molecule) up-regulates the activity of [this protein] by chemical activation.
  Evidence (PMID 31160049; Homo sapiens, HEK-293A cell; Ligand-GPCR dataset): Here we systematically quantified ligand-induced interactions between 148 GPCRs and all 11 unique G alpha subunit C-termini. For each receptor, we probed chimeric G alpha subunit activation via a transforming growth factor-alpha (TGF alpha) shedding response in HEK293 cells lacking endogenous Gq/11- and G12/13- signaling.   We defined positive coupling if any member of the subfamily scored LogRAi ≥ -1 and negative coupling if all of the members scored LogRAi < -1 (Figure 3A-B). ROC analysis gives AUC = 0.78 (Figure S4A) when considering high-confidence known coupling data and suggested a threshold of LogRAi ≥ -1.0 for defining true couplings.   The score associated to this interaction has a LogRAi ≥ -1.0.

Regulated entity: SSTR5
Identifier: P35346
Protein name: Somatostatin receptor type 5